MNXR145431: leucine--tRNA ligase

Reaction: L-leucine + ATP + a tRNALeu = diphosphate + AMP + L-Leucyl-tRNA(Leu)
Not balanced or not checked.
Compounds:
- L-leucine (MNXM1106761; chebi:57427), C6H13NO2, charge 0, SMILES CC(C)C[C@H]([NH3+])C(=O)[O-]
- ATP (MNXM3; chebi:30616), C10H12N5O13P3, charge -4, SMILES NC1=NC=NC2=C1N=CN2[C@@H]1O[C@H](COP(=O)([O-])OP(=O)([O-])OP(=O)([O-])[O-])[C@@H](O)[C@H]1O
- a tRNALeu (MNXM90880; metacycM:LEU-tRNAs), C28H34N11O21P3*, charge -3, SMILES [*]OP(=O)([O-])OC[C@H]1O[C@@H](N2C=CC(N)=NC2=O)[C@H](O)[C@@H]1OP(=O)([O-])OC[C@H]1O[C@@H](N2C=CC(N)=NC2=O)[C@H](O)[C@@H]1OP(=O)([O-])OC[C@H]1O[C@@H](N2C=NC3=C(N)N=CN=C32)[C@H](O)[C@@H]1O
- diphosphate (MNXM11; chebi:33019), HO7P2, charge -3, SMILES [H]OP(=O)([O-])OP(=O)([O-])[O-]
- AMP (MNXM728294; chebi:456215), C10H12N5O7P, charge -2, SMILES NC1=NC=NC2=C1N=CN2[C@@H]1O[C@H](COP(=O)([O-])[O-])[C@@H](O)[C@H]1O
- L-Leucyl-tRNA(Leu) (MNXM739506; sabiorkM:3869), C26H40N6O17P2*2, charge 0, SMILES [*]C1OC(CO)C(OP(=O)(O)OCC2OC([*])C(O)C2OP(=O)(O)OCC2OC(N3C=NC4=C(N)N=CN=C43)C(OC(=O)C(N)CC(C)C)C2O)C1O
EC numbers: 6.1.1.4 (leucine--tRNA ligase)

The same reaction in each source database:
- SABIO-RK 412: ATP + L-Leucine + tRNA(Leu) = Diphosphate + AMP + L-Leucyl-tRNA(Leu)
